Reaction: EpoR <-> EpoR_i (SABIO-RK)

Mus musculus: enzyme, Epor (P14753). Source: Covering a broad dynamic range: information processing at the erythropoietin receptor (PMID 20488988).
  EpoR => EpoR_i; tissue BaF3 cell; rate const. 0.0005488 ± 9.833e-07 s^-1